8-Bromo Cyclic Adenosine Monophosphate (part 2 of 2)
Homo sapiens, Comparative Toxicogenomics Database, MeSH D015124

- LEP protein inhibits the reaction [8-Bromo Cyclic Adenosine Monophosphate results in increased expression of STAR protein] (PMID 19849856)
- LEP protein results in decreased susceptibility to 8-Bromo Cyclic Adenosine Monophosphate (PMID 19849856)
- LEPR protein affects the reaction [LEP protein inhibits the reaction [8-Bromo Cyclic Adenosine Monophosphate results in increased chemical synthesis of Progesterone]] (PMID 19849856)
- LEPR protein affects the reaction [LEP protein inhibits the reaction [8-Bromo Cyclic Adenosine Monophosphate results in increased expression of STAR protein]] (PMID 19849856)
- SB 203580 inhibits the reaction [LEP protein inhibits the reaction [8-Bromo Cyclic Adenosine Monophosphate results in increased expression of STAR protein]] (PMID 19849856)
- T-2 Toxin inhibits the reaction [8-Bromo Cyclic Adenosine Monophosphate results in increased expression of LHCGR mRNA] (PMID 30951242)
- [Dexamethasone co-treated with 8-Bromo Cyclic Adenosine Monophosphate co-treated with 1-Methyl-3-isobutylxanthine] results in decreased expression of LIF mRNA (PMID 16997883)
- [Dexamethasone co-treated with 8-Bromo Cyclic Adenosine Monophosphate co-treated with 1-Methyl-3-isobutylxanthine] results in increased expression of LIMCH1 mRNA (PMID 16997883)
- [Dexamethasone co-treated with 8-Bromo Cyclic Adenosine Monophosphate co-treated with 1-Methyl-3-isobutylxanthine] results in increased expression of LMO3 mRNA (PMID 16997883)
- [Dexamethasone co-treated with 8-Bromo Cyclic Adenosine Monophosphate co-treated with 1-Methyl-3-isobutylxanthine] results in decreased expression of LOXL1 mRNA (PMID 16997883)
- [Dexamethasone co-treated with 8-Bromo Cyclic Adenosine Monophosphate co-treated with 1-Methyl-3-isobutylxanthine] results in increased expression of LPCAT1 mRNA (PMID 16997883)
- [Dexamethasone co-treated with 8-Bromo Cyclic Adenosine Monophosphate co-treated with 1-Methyl-3-isobutylxanthine] results in increased expression of LXN mRNA (PMID 16997883)
- [1-Methyl-3-isobutylxanthine co-treated with 8-Bromo Cyclic Adenosine Monophosphate] results in increased activity of MAPK1 protein (PMID 8526880)
- 3-(2-hydroxy-4-(1,1-dimethylheptyl)phenyl)-4-(3-hydroxypropyl)cyclohexanol promotes the reaction [[1-Methyl-3-isobutylxanthine co-treated with 8-Bromo Cyclic Adenosine Monophosphate] results in increased activity of MAPK1 protein] (PMID 8526880)
- [1-Methyl-3-isobutylxanthine co-treated with 8-Bromo Cyclic Adenosine Monophosphate] results in increased activity of MAPK3 protein (PMID 8526880)
- 3-(2-hydroxy-4-(1,1-dimethylheptyl)phenyl)-4-(3-hydroxypropyl)cyclohexanol promotes the reaction [[1-Methyl-3-isobutylxanthine co-treated with 8-Bromo Cyclic Adenosine Monophosphate] results in increased activity of MAPK3 protein] (PMID 8526880)
- [Dexamethasone co-treated with 8-Bromo Cyclic Adenosine Monophosphate co-treated with 1-Methyl-3-isobutylxanthine] results in increased expression of MUC1 mRNA (PMID 16997883)
- [Dexamethasone co-treated with 8-Bromo Cyclic Adenosine Monophosphate co-treated with 1-Methyl-3-isobutylxanthine] results in decreased expression of NCF2 mRNA (PMID 16997883)
- [Dexamethasone co-treated with 8-Bromo Cyclic Adenosine Monophosphate co-treated with 1-Methyl-3-isobutylxanthine] results in increased expression of NKX2-1 mRNA (PMID 16997883)
- [Medroxyprogesterone Acetate co-treated with 8-Bromo Cyclic Adenosine Monophosphate] results in decreased expression of NR3C1 mRNA (PMID 23275455)
- [Medroxyprogesterone Acetate co-treated with 8-Bromo Cyclic Adenosine Monophosphate] results in decreased expression of NR3C1 protein (PMID 23275455)
- NR3C1 protein inhibits the reaction [[Progesterone co-treated with 8-Bromo Cyclic Adenosine Monophosphate co-treated with Estradiol] results in increased expression of ZNF486 mRNA] (PMID 23275455)
- NR3C1 protein promotes the reaction [[Progesterone co-treated with 8-Bromo Cyclic Adenosine Monophosphate co-treated with Estradiol] results in increased expression of WNT4 mRNA] (PMID 23275455)
- [Progesterone co-treated with 8-Bromo Cyclic Adenosine Monophosphate co-treated with Estradiol] results in decreased expression of NR3C1 protein (PMID 23275455)
- [Progesterone co-treated with 8-Bromo Cyclic Adenosine Monophosphate] results in decreased expression of NR3C1 mRNA (PMID 23275455)
- [Dexamethasone co-treated with 8-Bromo Cyclic Adenosine Monophosphate] results in increased expression of NR3C2 mRNA (PMID 23275455)
- [Medroxyprogesterone Acetate co-treated with 8-Bromo Cyclic Adenosine Monophosphate] results in increased expression of NR3C2 mRNA (PMID 23275455)
- [Medroxyprogesterone Acetate co-treated with 8-Bromo Cyclic Adenosine Monophosphate] results in increased expression of NR3C2 protein (PMID 23275455)
- [Progesterone co-treated with 8-Bromo Cyclic Adenosine Monophosphate co-treated with Estradiol] results in increased expression of NR3C2 protein (PMID 23275455)
- [Progesterone co-treated with 8-Bromo Cyclic Adenosine Monophosphate] results in increased expression of NR3C2 mRNA (PMID 23275455)
- [Dexamethasone co-treated with 8-Bromo Cyclic Adenosine Monophosphate co-treated with 1-Methyl-3-isobutylxanthine] results in decreased expression of PDLIM4 mRNA (PMID 16997883)
- [Dexamethasone co-treated with 8-Bromo Cyclic Adenosine Monophosphate co-treated with 1-Methyl-3-isobutylxanthine] results in increased expression of PECAM1 mRNA (PMID 16997883)
- [8-Bromo Cyclic Adenosine Monophosphate co-treated with Progesterone co-treated with Estradiol] affects the expression of and affects the phosphorylation of PGR protein (PMID 23275455)
- 8-Bromo Cyclic Adenosine Monophosphate results in increased expression of and results in increased activity of PLD1 protein (PMID 17065600)
- PLD1 protein affects the reaction [8-Bromo Cyclic Adenosine Monophosphate results in increased expression of PRL mRNA] (PMID 17065600)
- [PRKACB protein mutant form results in increased susceptibility to 8-Bromo Cyclic Adenosine Monophosphate analog] results in decreased stability of [PRKACB protein mutant form binds to PRKAR1A protein] (PMID 29669941)
- 1-Butanol inhibits the reaction [8-Bromo Cyclic Adenosine Monophosphate results in increased expression of PRL mRNA] (PMID 17065600)
- [8-Bromo Cyclic Adenosine Monophosphate co-treated with Dexamethasone] results in increased expression of PRL mRNA (PMID 23275455)
- [8-Bromo Cyclic Adenosine Monophosphate co-treated with Medroxyprogesterone Acetate] results in increased expression of PRL mRNA (PMID 21903722)
- [Medroxyprogesterone Acetate co-treated with 8-Bromo Cyclic Adenosine Monophosphate] results in increased secretion of PRL protein (PMID 16709600)
- Progesterone promotes the reaction [8-Bromo Cyclic Adenosine Monophosphate results in increased expression of PRL mRNA] (PMID 23275455)
- Tobacco Smoke Pollution inhibits the reaction [8-Bromo Cyclic Adenosine Monophosphate results in increased expression of PRL mRNA] (PMID 20955787)
- [PTGS2 co-treated with 8-Bromo Cyclic Adenosine Monophosphate] results in increased expression of VEGFA (PMID 12821125)
- [Dexamethasone co-treated with 8-Bromo Cyclic Adenosine Monophosphate co-treated with 1-Methyl-3-isobutylxanthine] results in increased expression of ROR1 mRNA (PMID 16997883)
- [Dexamethasone co-treated with 8-Bromo Cyclic Adenosine Monophosphate co-treated with 1-Methyl-3-isobutylxanthine] results in decreased expression of SERPINE1 mRNA (PMID 16997883)
- [Dexamethasone co-treated with 8-Bromo Cyclic Adenosine Monophosphate co-treated with 1-Methyl-3-isobutylxanthine] results in increased expression of SFTPA2 mRNA (PMID 16997883)
- [Dexamethasone co-treated with 8-Bromo Cyclic Adenosine Monophosphate co-treated with 1-Methyl-3-isobutylxanthine] results in increased expression of SFTPB mRNA (PMID 16997883)
- [Dexamethasone co-treated with 8-Bromo Cyclic Adenosine Monophosphate co-treated with 1-Methyl-3-isobutylxanthine] results in increased expression of SFTPC mRNA (PMID 16997883)
- Estradiol inhibits the reaction [8-Bromo Cyclic Adenosine Monophosphate results in increased expression of SGK1 mRNA] (PMID 21056929)
- Genistein inhibits the reaction [8-Bromo Cyclic Adenosine Monophosphate results in increased expression of SGK1 mRNA] (PMID 21056929)
- [Medroxyprogesterone Acetate co-treated with 8-Bromo Cyclic Adenosine Monophosphate] results in increased expression of SIRT1 protein (PMID 16709600)
- [Dexamethasone co-treated with 8-Bromo Cyclic Adenosine Monophosphate co-treated with 1-Methyl-3-isobutylxanthine] results in increased expression of SLC25A36 mRNA (PMID 16997883)
- [Dexamethasone co-treated with 8-Bromo Cyclic Adenosine Monophosphate co-treated with 1-Methyl-3-isobutylxanthine] results in increased expression of SLC39A8 mRNA (PMID 16997883)
- [Dexamethasone co-treated with 8-Bromo Cyclic Adenosine Monophosphate co-treated with 1-Methyl-3-isobutylxanthine] results in increased expression of SLC6A14 mRNA (PMID 16997883)
- [Dexamethasone co-treated with 8-Bromo Cyclic Adenosine Monophosphate co-treated with 1-Methyl-3-isobutylxanthine] results in increased expression of SLCO4C1 mRNA (PMID 16997883)
- [Medroxyprogesterone Acetate co-treated with 8-Bromo Cyclic Adenosine Monophosphate] results in increased expression of SOD1 mRNA (PMID 16709600)
- [Medroxyprogesterone Acetate co-treated with 8-Bromo Cyclic Adenosine Monophosphate] results in increased expression of SOD2 mRNA (PMID 16709600)
- [Medroxyprogesterone Acetate co-treated with 8-Bromo Cyclic Adenosine Monophosphate] results in increased expression of SOD2 protein (PMID 16709600)
- bifenthrin inhibits the reaction [8-Bromo Cyclic Adenosine Monophosphate results in increased expression of STAR mRNA] (PMID 34896276)
- bifenthrin inhibits the reaction [8-Bromo Cyclic Adenosine Monophosphate results in increased expression of STAR protein] (PMID 34896276)
- Mitotane inhibits the reaction [8-Bromo Cyclic Adenosine Monophosphate results in increased expression of STAR mRNA] (PMID 22546480)
- T-2 Toxin inhibits the reaction [8-Bromo Cyclic Adenosine Monophosphate results in increased expression of STAR mRNA] (PMID 30951242)
- [Dexamethasone co-treated with 8-Bromo Cyclic Adenosine Monophosphate co-treated with 1-Methyl-3-isobutylxanthine] results in decreased expression of TGFB1 mRNA (PMID 16997883)
- [Dexamethasone co-treated with 8-Bromo Cyclic Adenosine Monophosphate co-treated with 1-Methyl-3-isobutylxanthine] results in decreased expression of TGFB2 mRNA (PMID 16997883)
- [Dexamethasone co-treated with 8-Bromo Cyclic Adenosine Monophosphate co-treated with 1-Methyl-3-isobutylxanthine] results in decreased expression of TGFB3 mRNA (PMID 16997883)
- [Dexamethasone co-treated with 8-Bromo Cyclic Adenosine Monophosphate co-treated with 1-Methyl-3-isobutylxanthine] results in increased expression of TMC5 mRNA (PMID 16997883)
- [Dexamethasone co-treated with 8-Bromo Cyclic Adenosine Monophosphate co-treated with 1-Methyl-3-isobutylxanthine] results in decreased expression of TNC mRNA (PMID 16997883)
- [Dexamethasone co-treated with 8-Bromo Cyclic Adenosine Monophosphate co-treated with 1-Methyl-3-isobutylxanthine] results in decreased expression of TNFAIP3 mRNA (PMID 16997883)
- [Dexamethasone co-treated with 8-Bromo Cyclic Adenosine Monophosphate co-treated with 1-Methyl-3-isobutylxanthine] results in decreased expression of TNFSF4 mRNA (PMID 16997883)
- [Dexamethasone co-treated with 8-Bromo Cyclic Adenosine Monophosphate co-treated with 1-Methyl-3-isobutylxanthine] results in decreased expression of TPM1 mRNA (PMID 16997883)
- [Dexamethasone co-treated with 8-Bromo Cyclic Adenosine Monophosphate co-treated with 1-Methyl-3-isobutylxanthine] results in decreased expression of TRBV21-1 mRNA (PMID 16997883)
- [Dexamethasone co-treated with 8-Bromo Cyclic Adenosine Monophosphate co-treated with 1-Methyl-3-isobutylxanthine] results in increased expression of TRIM2 mRNA (PMID 16997883)
- [Dexamethasone co-treated with 8-Bromo Cyclic Adenosine Monophosphate co-treated with 1-Methyl-3-isobutylxanthine] results in increased expression of WIF1 mRNA (PMID 16997883)
- [Progesterone co-treated with 8-Bromo Cyclic Adenosine Monophosphate co-treated with Estradiol] results in increased expression of WNT4 mRNA (PMID 23275455)
- [Dexamethasone co-treated with 8-Bromo Cyclic Adenosine Monophosphate co-treated with 1-Methyl-3-isobutylxanthine] results in decreased expression of WNT5B mRNA (PMID 16997883)
- [Progesterone co-treated with 8-Bromo Cyclic Adenosine Monophosphate co-treated with Estradiol] results in increased expression of ZNF486 mRNA (PMID 23275455)

Effects on cell and tissue processes:
- 8-Bromo Cyclic Adenosine Monophosphate results in increased apoptotic DNA fragmentation, in Aorta, Myocytes, Smooth Muscle (PMID 10642304)
- [Dexamethasone co-treated with 8-Bromo Cyclic Adenosine Monophosphate co-treated with 1-Methyl-3-isobutylxanthine] results in increased cell differentiation, in Fetus, Lung, Epithelial Cells (PMID 16997883)
- 8-Bromo Cyclic Adenosine Monophosphate results in decreased cell population proliferation, in Myocytes, Smooth Muscle, Cells, Cultured (PMID 11802967)
- [8-Bromo Cyclic Adenosine Monophosphate co-treated with APOA1 protein] results in increased cholesterol efflux, in Fetus, Astrocytes, Cells, Cultured (PMID 17478430)
- AM 251 inhibits the reaction [anandamide inhibits the reaction [[[Medroxyprogesterone Acetate co-treated with Estradiol co-treated with 8-Bromo Cyclic Adenosine Monophosphate] results in increased decidualization] which results in increased expression of PTGS2 protein]], in Endometrium, Stromal Cells, Cell Line, Transformed (PMID 26945481)
- AM 281 inhibits the reaction [anandamide inhibits the reaction [[[Medroxyprogesterone Acetate co-treated with Estradiol co-treated with 8-Bromo Cyclic Adenosine Monophosphate] results in increased decidualization] which results in increased expression of PTGS2 protein]], in Endometrium, Stromal Cells, Cell Line, Transformed (PMID 26945481)
- anandamide inhibits the reaction [[[Medroxyprogesterone Acetate co-treated with Estradiol co-treated with 8-Bromo Cyclic Adenosine Monophosphate] results in increased decidualization] which results in increased expression of PTGS2 protein], in Endometrium, Stromal Cells, Cell Line, Transformed (PMID 26945481)
- anandamide inhibits the reaction [[[Medroxyprogesterone Acetate co-treated with Estradiol co-treated with 8-Bromo Cyclic Adenosine Monophosphate] results in increased decidualization] which results in increased secretion of IGFBP1 protein], in Endometrium, Stromal Cells, Cell Line, Transformed (PMID 26945481)
- [Medroxyprogesterone Acetate co-treated with Estradiol co-treated with 8-Bromo Cyclic Adenosine Monophosphate] results in increased decidualization, in Endometrium, Stromal Cells, Cell Line, Transformed (PMID 26945481)
- [[Medroxyprogesterone Acetate co-treated with Estradiol co-treated with 8-Bromo Cyclic Adenosine Monophosphate] results in increased decidualization] which results in decreased abundance of anandamide, in Endometrium, Stromal Cells, Cell Line, Transformed (PMID 26945481)
- [[Medroxyprogesterone Acetate co-treated with Estradiol co-treated with 8-Bromo Cyclic Adenosine Monophosphate] results in increased decidualization] which results in increased expression of PTGS2 protein, in Endometrium, Stromal Cells, Cell Line, Transformed (PMID 26945481)
- [[Medroxyprogesterone Acetate co-treated with Estradiol co-treated with 8-Bromo Cyclic Adenosine Monophosphate] results in increased decidualization] which results in increased prostaglandin secretion, in Endometrium, Stromal Cells, Cell Line, Transformed (PMID 26945481)
- [[[Medroxyprogesterone Acetate co-treated with Estradiol co-treated with 8-Bromo Cyclic Adenosine Monophosphate] results in increased decidualization] which results in increased prostaglandin secretion] which results in increased secretion of Dinoprostone, in Endometrium, Stromal Cells, Cell Line, Transformed (PMID 26945481)
- [[Medroxyprogesterone Acetate co-treated with Estradiol co-treated with 8-Bromo Cyclic Adenosine Monophosphate] results in increased decidualization] which results in increased secretion of IGFBP1 protein, in Endometrium, Stromal Cells, Cell Line, Transformed (PMID 26945481)
- 8-Bromo Cyclic Adenosine Monophosphate inhibits the reaction [[anandamide results in decreased efflux transmembrane transporter activity] which results in decreased export of bisbenzimide ethoxide trihydrochloride], in Trophoblasts, Cell Line, Tumor (PMID 30610963)
- 8-Bromo Cyclic Adenosine Monophosphate inhibits the reaction [[anandamide results in decreased export across plasma membrane] which results in decreased export of bisbenzimide ethoxide trihydrochloride], in Trophoblasts, Cell Line, Tumor (PMID 30610963)
- 8-Bromo Cyclic Adenosine Monophosphate results in increased lipid catabolic process, in Mesenchymal Stem Cells, Adipocytes (PMID 16077714)
- OPC 3911 promotes the reaction [8-Bromo Cyclic Adenosine Monophosphate results in increased lipid catabolic process], in Adipocytes (PMID 16077714)
- AM 251 inhibits the reaction [anandamide inhibits the reaction [[[Medroxyprogesterone Acetate co-treated with Estradiol co-treated with 8-Bromo Cyclic Adenosine Monophosphate] results in increased prostaglandin secretion] which results in increased secretion of Dinoprostone]], in Endometrium, Stromal Cells, Cell Line, Transformed (PMID 26945481)
- AM 281 inhibits the reaction [anandamide inhibits the reaction [[[Medroxyprogesterone Acetate co-treated with Estradiol co-treated with 8-Bromo Cyclic Adenosine Monophosphate] results in increased prostaglandin secretion] which results in increased secretion of Dinoprostone]], in Endometrium, Stromal Cells, Cell Line, Transformed (PMID 26945481)
- anandamide inhibits the reaction [[[Medroxyprogesterone Acetate co-treated with Estradiol co-treated with 8-Bromo Cyclic Adenosine Monophosphate] results in increased prostaglandin secretion] which results in increased secretion of Dinoprostone], in Endometrium, Stromal Cells, Cell Line, Transformed (PMID 26945481)
- [Medroxyprogesterone Acetate co-treated with Estradiol co-treated with 8-Bromo Cyclic Adenosine Monophosphate] results in increased prostaglandin secretion, in Endometrium, Stromal Cells, Cell Line, Transformed (PMID 26945481)
- [[Medroxyprogesterone Acetate co-treated with Estradiol co-treated with 8-Bromo Cyclic Adenosine Monophosphate] results in increased prostaglandin secretion] which results in increased secretion of Dinoprostone, in Endometrium, Stromal Cells, Cell Line, Transformed (PMID 26945481)
- 8-Bromo Cyclic Adenosine Monophosphate analog results in decreased protein heterodimerization activity, in HEK293 Cells (PMID 29669941)
- [8-Bromo Cyclic Adenosine Monophosphate analog results in decreased protein heterodimerization activity] results in decreased stability of [PRKACB protein binds to PRKAR1A protein], in HEK293 Cells (PMID 29669941)
- [8-Bromo Cyclic Adenosine Monophosphate analog results in decreased protein heterodimerization activity] results in decreased stability of [PRKACB protein mutant form binds to PRKAR1A protein], in HEK293 Cells (PMID 29669941)
- 8-Bromo Cyclic Adenosine Monophosphate affects steroid biosynthetic process, in Adrenal Cortex, Cell Line, Tumor (PMID 34896276)
- [8-Bromo Cyclic Adenosine Monophosphate affects steroid biosynthetic process] which results in increased abundance of Aldosterone, in Adrenal Cortex, Cell Line, Tumor (PMID 34896276)
- [8-Bromo Cyclic Adenosine Monophosphate affects steroid biosynthetic process] which results in increased abundance of Hydrocortisone, in Adrenal Cortex, Cell Line, Tumor (PMID 34896276)
- bifenthrin inhibits the reaction [[8-Bromo Cyclic Adenosine Monophosphate affects steroid biosynthetic process] which results in increased abundance of Hydrocortisone], in Adrenal Cortex, Cell Line, Tumor (PMID 34896276)
- 8-Bromo Cyclic Adenosine Monophosphate results in increased syncytium formation, in Trophoblasts, Cell Line, Tumor (PMID 32028606)
- [8-Bromo Cyclic Adenosine Monophosphate results in increased syncytium formation] which results in decreased expression of CDH1 protein, in Trophoblasts, Cell Line, Tumor (PMID 32028606)
- [8-Bromo Cyclic Adenosine Monophosphate results in increased syncytium formation] which results in increased secretion of Estradiol, in Trophoblasts, Cell Line, Tumor (PMID 32028606)
